Type: protein
Organism: Homo sapiens

Curated causal relations that act on it:
1. HMGB1 (High mobility group protein B1) up-regulates the activity of [this protein] by binding.
  Evidence (PMID 8890171; in vitro): We show that HMG1 interacts with proteins encoded by the HOX gene family by establishing protein-protein contacts between the HMG box domains and the HOX homeodomain. The functional role of these interactions was studied using the transcriptional activity of the human HOXD9 protein as a model. HMG1 enhances, in a dose-dependent fashion, the sequence-specific DNA binding activity in vitro, and the transcriptional activation in a co-transfection assay in vivo, of the HOXD9 protein.

Regulated entity: HOXD3
Identifier: P31249
Protein name: Homeobox protein Hox-D3